SLC26A3 (Homo sapiens): relations recorded in HumanCyc
Pathway Commons derived these pairs by rule from the database's reactions. Any PMIDs belong to those reactions, and may not test the pair.

SLC26A3 catalyses a step that follows the step catalysed by SLC4A10 [PMID 2594752, 3015590, 7506871, 7530501, 7683425, 7923606 and 14 more]; SLC4A8 [PMID 2594752, 3015590, 7506871, 7530501, 7683425, 7923606 and 15 more].
SLC26A3 catalyses a step that precedes the step catalysed by CLCN6; SLC4A10 [PMID 2594752, 3015590, 7506871, 7530501, 7683425, 7923606 and 12 more]; SLC4A8 [PMID 2594752, 3015590, 7506871, 7530501, 7683425, 7923606 and 13 more].
SLC26A3 controls transport of the chemical chloride [PMID 2594752, 3015590, 7506871, 7530501, 7683425, 7923606 and 8 more].